# CDK7 (cyclin dependent kinase 7)

Organism: Homo sapiens
Source: CollecTRI2
Regulator class: candidate transcription cofactor
Content: signed links from curated resources and from text mining of abstracts (ExTRI2); counts in brackets are statements of an increase or a decrease

Activated targets (55):
- ALB (albumin): ExTRI2; PMID 7553866
- AR (androgen receptor): ExTRI2 (2 up, 0 down); PMID 10734072, 35512686
- ATF4 (activating transcription factor 4): ExTRI2; PMID 30857869
- CCNB1 (cyclin B1): ExTRI2; PMID 18957166
- CCND1 (cyclin D1): ExTRI2 (2 up, 0 down); PMID 27042010, 10600818
- CCNH (cyclin H): ExTRI2 (2 up, 1 down); PMID 17012222, 24885447, 8078587, 9244189
- CDC25A (cell division cycle 25A): ExTRI2; PMID 28134252
- CDK1 (cyclin dependent kinase 1): ExTRI2 (8 up, 0 down); PMID 31076964, 18957166, 17012222, 7885450, 34791727, 26131711
- CDK12 (cyclin dependent kinase 12): ExTRI2; PMID 33060135
- CDK13 (cyclin dependent kinase 13): ExTRI2; PMID 33060135
- CDK14 (cyclin dependent kinase 14): ExTRI2; PMID 31930082
- CDK2 (cyclin dependent kinase 2): ExTRI2 (6 up, 0 down); PMID 22021906, 9464540, 7885450, 16552187, 11145967, 17386261, 11113184, 17361108
- CDK4 (cyclin dependent kinase 4): ExTRI2 (7 up, 0 down); PMID 28368408, 10585273, 7954814, 10600818, 19487459, 37527040, 8139570
- CDK6 (cyclin dependent kinase 6): ExTRI2; PMID 15664993
- CDK9 (cyclin dependent kinase 9): ExTRI2 (2 up, 0 down); PMID 30135308, 33060135, 11145967
- CTBP2 (C-terminal binding protein 2): ExTRI2; PMID 23393140
- CYP1A1 (cytochrome P450 family 1 subfamily A member 1): ExTRI2; PMID 37515497
- E2F2 (E2F transcription factor 2): ExTRI2; PMID 31346162
- ERCC3 (ERCC excision repair 3, TFIIH core complex helicase subunit): ExTRI2; PMID 33381997
- EREG (epiregulin): ExTRI2 (2 up, 0 down); PMID 12527756
- ESR1 (estrogen receptor 1): ExTRI2; PMID 10949034
- GLI1 (GLI family zinc finger 1): ExTRI2; PMID 31182587
- GLI2 (GLI family zinc finger 2): ExTRI2; PMID 31182587
- HOTAIR (HOX transcript antisense RNA): ExTRI2 (2 up, 0 down); PMID 35121112
- HSP90AA1 (heat shock protein 90 alpha family class A member 1): ExTRI2; PMID 38057328
- IL1B (interleukin 1 beta): ExTRI2 (2 up, 0 down); PMID 37012048, 29083085
- IL2RA (interleukin 2 receptor subunit alpha): ExTRI2; PMID 28134252
- IL4R (interleukin 4 receptor): ExTRI2; PMID 28134252
- IL6 (interleukin 6): ExTRI2; PMID 29083085
- JMJD6 (jumonji domain containing 6, arginine demethylase and lysine hydroxylase): ExTRI2; PMID 31346162
- KIT (KIT proto-oncogene, receptor tyrosine kinase): ExTRI2 (2 up, 0 down); PMID 36076237, 34717033
- LDHD (lactate dehydrogenase D): ExTRI2; PMID 37582812
- LRRC59 (leucine rich repeat containing 59): ExTRI2 (2 up, 0 down); PMID 18957166
- MCL1 (MCL1 apoptosis regulator, BCL2 family member): ExTRI2; PMID 31399555
- MITF (melanocyte inducing transcription factor): ExTRI2 (2 up, 0 down); PMID 29408204, 34296805
- MMP3 (matrix metallopeptidase 3): ExTRI2; PMID 37012048
- MYC (MYC proto-oncogene, bHLH transcription factor): ExTRI2 (7 up, 0 down); PMID 28134252, 19667075, 30422115, 32029739, 36583862, 31346162
- MYCN (MYCN proto-oncogene, bHLH transcription factor): ExTRI2 (3 up, 0 down); PMID 32086952, 25416950, 31346162
- NFE2L2 (NFE2 like bZIP transcription factor 2): ExTRI2; PMID 31506280
- NOS3 (nitric oxide synthase 3): ExTRI2 (2 up, 0 down); PMID 10671564
- NR5A1 (nuclear receptor subfamily 5 group A member 1): ExTRI2; PMID 22191569
- PARP1 (poly(ADP-ribose) polymerase 1): ExTRI2; PMID 35071239
- PIM1 (Pim-1 proto-oncogene, serine/threonine kinase): ExTRI2; PMID 28134252
- PRKD1 (protein kinase D1): ExTRI2; PMID 30451989
- PRLR (prolactin receptor): ExTRI2 (2 up, 0 down); PMID 28423697, 36187116
- RAC1 (Rac family small GTPase 1): ExTRI2; PMID 35490208
- RARA (retinoic acid receptor alpha): ExTRI2 (2 up, 0 down); PMID 9230306, 16769902
- RB1 (RB transcriptional corepressor 1): ExTRI2; PMID 11423981, 33556114
- SMC2 (structural maintenance of chromosomes 2): ExTRI2 (2 up, 0 down); PMID 37201585
- STAT1 (signal transducer and activator of transcription 1): ExTRI2; PMID 33397398
- TAT (tyrosine aminotransferase): ExTRI2; PMID 9334327
- TNFRSF8 (TNF receptor superfamily member 8): ExTRI2; PMID 28134252
- TNFSF11 (TNF superfamily member 11): ExTRI2; PMID 29083085
- TP53 (tumor protein p53): ExTRI2 (2 up, 1 down); PMID 37507802, 34109118, 9372954, 30146162
- XIAP (X-linked inhibitor of apoptosis): ExTRI2; PMID 27042010

Repressed targets (11):
- RET (ret proto-oncogene): ExTRI2 (1 up, 1 down); PMID 7208836, 30135308
- BCL2 (BCL2 apoptosis regulator): ExTRI2; PMID 33520367
- NOTCH1 (notch receptor 1): ExTRI2; PMID 35822558
- CDKN1A (cyclin dependent kinase inhibitor 1A): ExTRI2 (1 up, 1 down); PMID 19667075, 37507802, 19487575
- SHH (sonic hedgehog signaling molecule): ExTRI2 (1 up, 1 down); PMID 9624855
- ABCG2 (ATP binding cassette subfamily G member 2 (JR blood group)): ExTRI2; PMID 31530935
- GATA6 (GATA binding protein 6): ExTRI2; PMID 34296805
- POLR2A (RNA polymerase II subunit A): ExTRI2; PMID 27197304, 22926559
- MNAT1 (MNAT1 component of CDK activating kinase): ExTRI2 (0 up, 2 down); PMID 24885447, 12213824
- MAP3K6 (mitogen-activated protein kinase kinase kinase 6): ExTRI2; PMID 29132690
- YAP1 (Yes1 associated transcriptional regulator): ExTRI2 (3 up, 2 down); PMID 31755214, 31857346, 31896688

Targets with no sign in the literature, given a positive sign by the database's default rules (22):
- VASP (vasodilator stimulated phosphoprotein): ExTRI2; PMID 8182057
- CD274 (CD274 molecule): ExTRI2; PMID 36583862
- FOS (Fos proto-oncogene, AP-1 transcription factor subunit): ExTRI2; PMID 19667075
- SFTPA1 (surfactant protein A1): ExTRI2; PMID 30392856
- ANKRD37 (ankyrin repeat domain 37): IntAct; PMID 23746844
- MAGI2 (membrane associated guanylate kinase, WW and PDZ domain containing 2): ExTRI2; PMID 33579893
- CREB1 (cAMP responsive element binding protein 1): ExTRI2; PMID 1338414
- SLC38A2 (solute carrier family 38 member 2): ExTRI2; PMID 30857869
- STAT3 (signal transducer and activator of transcription 3): ExTRI2; PMID 34717033
- SF3B1 (splicing factor 3b subunit 1): ExTRI2; PMID 33060135
- STC2 (stanniocalcin 2): IntAct; PMID 23746844
- GRIA1 (glutamate ionotropic receptor AMPA type subunit 1): ExTRI2; PMID 36561136
- EP300 (EP300 lysine acetyltransferase): ExTRI2; PMID 34717033
- AMPD3 (adenosine monophosphate deaminase 3): ExTRI2; PMID 32694829
- SUPT5H (SPT5 homolog, DSIF elongation factor subunit): ExTRI2; PMID 20231280, 33060135, 16327805
- GAPDH (glyceraldehyde-3-phosphate dehydrogenase): ExTRI2; PMID 19667075
- CFTR (CF transmembrane conductance regulator): ExTRI2; PMID 9277373
- GRM5 (glutamate metabotropic receptor 5): ExTRI2; PMID 36561136
- PCNA (proliferating cell nuclear antigen): ExTRI2; PMID 8078587
- GRN (granulin precursor): ExTRI2; PMID 12588988
- OSR1 (odd-skipped related transcription factor 1): ExTRI2; PMID 36076237
- PCGF6 (polycomb group ring finger 6): ExTRI2; PMID 12167161
